Relations of Homo sapiens gamma-linolenoyl-CoA(4-) in HumanCyc, through Pathway Commons
The pairs below are inferred automatically from reactions and complexes. Any citations are for those, not for the pair itself.

gamma-linolenoyl-CoA(4-) is used to produce cholesteryl gamma-linolenate.
gamma-linolenoyl-CoA(4-) reacts with cholesterol [PMID 2760547, 7822296, 9242919].